MNXR195300: SARS coronavirus main proteinase

Reaction: SGFRK(DNP)-NH2 + ABZ-LQ = ABZ-LQSGFRK(DNP)-NH2 + H2O
Not balanced or not checked.
EC numbers: 3.4.22.69 (SARS coronavirus main proteinase)

The same reaction in each source database:
- SABIO-RK 15940: H2O + ABZ-LQSGFRK(DNP)-NH2 = SGFRK(DNP)-NH2 + ABZ-LQ
